Reaction: Periplasmic O antigen group O:66 polysaccharide with a short chain length (15 repeat units) + 4 undecaprenyl diphosphate = 5 Cytoplasmic O antigen group O:66 repeat unit on undecaprenyl diphosphate carrier
Not balanced or not checked.
Compounds:
- Periplasmic O antigen group O:66 polysaccharide with a short chain length (15 repeat units) (MNXM1092399; biggM:OA66_ST)
- undecaprenyl diphosphate (MNXM1364680; chebi:53042), C55H92O7P2, charge 0, SMILES CC(C)=CCCC(C)=CCCC(C)=CCCC(C)=CCCC(C)=CCCC(C)=CCCC(C)=CCCC(C)=CCCC(C)=CCCC(C)=CCCC(C)=CCOP(=O)(O)OP(=O)(O)O
- Cytoplasmic O antigen group O:66 repeat unit on undecaprenyl diphosphate carrier (MNXM1094358; biggM:udcdpgalnac_a1_3_b1_3_glc_a1_4_gal_a1_6_gal)

The same reaction in each source database:
- BiGG: 4 Undecaprenyl diphosphate + Periplasmic O antigen group O:66 polysaccharide with a short chain length (15 repeat units) = 5 Cytoplasmic O antigen group O:66 repeat unit on undecaprenyl diphosphate carrier

Names: O-antigen group O:66 polymerase yielding a short O antigen length (15 repeat units)

Source identifiers: BiGG OA66PST
MetaNetX MNXR160095
